EC 3.1.8.1: aryldialkylphosphatase (BRENDA) (part 28 of 28)
Reaction: An aryl dialkyl phosphate + H2O = dialkyl phosphate + an aryl alcohol

Organism:
- PON L or M form expressed in CHO cells; Homo sapiens [Leviev 2001]

References:
[Leviev 2001] Leviev, I.; Deakin, S.; James, R.W. Decreased stability of the M54 isoform of paraoxonase as a contributory factor to variations in human serum paraoxonase concentrations (2001), J. Lipid Res., 42, 528-535.